Functional roles, each with the reactions it catalyses.

Malate dehydrogenase (EC 1.1.1.37)
  NAD + L-Malate <=> NADH + Oxaloacetate + H+ (rxn00248)
Malate dehydrogenase (EC 1.1.1.37), chloroplast precursor
  NAD + L-Malate <=> NADH + Oxaloacetate + H+ (rxn00248)
Malate dehydrogenase (EC 1.1.1.37), mitochondrial precursor
  NAD + L-Malate <=> NADH + Oxaloacetate + H+ (rxn00248)
Citrate synthase (si) (EC 2.3.3.1)
  CoA + H+ + Citrate <=> H2O + Acetyl-CoA + Oxaloacetate (rxn00256)
Citrate synthase, mitochondrial precursor (EC 2.3.3.1)
  CoA + H+ + Citrate <=> H2O + Acetyl-CoA + Oxaloacetate (rxn00256)
Acetyl-CoA acetyltransferase (EC 2.3.1.9)
  2 Acetyl-CoA <=> CoA + Acetoacetyl-CoA (rxn00178)
  Acetyl-CoA + Butyryl-CoA <=> CoA + 3-Oxohexanoyl-CoA (rxn00874)
Acetoacetyl-CoA reductase (EC 1.1.1.36)
  NADP + (R)-3-Hydroxybutanoyl-CoA <=> NADPH + H+ + Acetoacetyl-CoA (rxn01453)
4-Hydroxy-2-oxoglutarate aldolase (EC 4.1.3.16)
  4-Hydroxy-2-oxoglutarate <=> Pyruvate + Glyoxalate (rxn00328)
  2-Keto-3-deoxy-6-phosphogluconate <=> Pyruvate + Glyceraldehyde3-phosphate (rxn03884)
Malate synthase (EC 2.3.3.9)
  CoA + H+ + L-Malate <=> H2O + Acetyl-CoA + Glyoxalate (rxn00330)
Malate synthase G (EC 2.3.3.9)
  CoA + H+ + L-Malate <=> H2O + Acetyl-CoA + Glyoxalate (rxn00330)
Malyl-CoA lyase (EC 4.1.3.24)
  Malyl-CoA <=> Acetyl-CoA + Glyoxalate (rxn00331)
Isocitrate lyase (EC 4.1.3.1)
  Isocitrate <=> Succinate + Glyoxalate (rxn00336)
Aconitate hydratase (EC 4.2.1.3)
  Citrate <=> Isocitrate (rxn00973)
  Citrate <=> H2O + cis-Aconitate (rxn00974)
  Isocitrate <=> H2O + cis-Aconitate (rxn01388)
Aconitate hydratase 2 (EC 4.2.1.3)
  Citrate <=> Isocitrate (rxn00973)
  Citrate <=> H2O + cis-Aconitate (rxn00974)
  Isocitrate <=> H2O + cis-Aconitate (rxn01388)

These steps belong to the SEED subsystem Glyoxylate bypass.
Class: Carbohydrates > Central carbohydrate metabolism